Curated chemical-gene interactions, Comparative Toxicogenomics Database
Organism: Mus musculus

Interactions in context:
- the compound affects the reaction [NFE2L2 protein affects the reaction [Cadmium results in increased expression of ATP6V0D2 mRNA]] (PMID 38896780)
- the compound inhibits the reaction [[cupric chloride results in increased abundance of Copper] promotes the reaction [[lead acetate results in increased abundance of Lead] which results in increased expression of BAX protein]] (PMID 40010429)
- the compound inhibits the reaction [triptolide results in increased expression of BAX protein] (PMID 30836114)
- the compound inhibits the reaction [[[cupric chloride results in increased abundance of Copper] co-treated with [lead acetate results in increased abundance of Lead]] results in increased expression of BCL2 protein] (PMID 40010429)
- the compound inhibits the reaction [Cadmium Chloride results in increased cleavage of CASP1 protein] (PMID 39587603)
- the compound inhibits the reaction [Paraquat results in increased cleavage of CASP1 protein] (PMID 38237652)
- the compound inhibits the reaction [[cupric chloride results in increased abundance of Copper] promotes the reaction [[lead acetate results in increased abundance of Lead] which results in increased expression of and results in increased cleavage of CASP3 protein]] (PMID 40010429)
- the compound inhibits the reaction [NFE2L1 protein alternative form affects the reaction [arsenite results in increased cleavage of CASP3 protein]] (PMID 32980394)
- the compound inhibits the reaction [triptolide results in increased cleavage of CASP3 protein] (PMID 30836114)
- the compound inhibits the reaction [sodium arsenite results in increased expression of CCR7 mRNA] (PMID 38653026)
- the compound inhibits the reaction [sodium arsenite results in increased expression of CD86 mRNA] (PMID 38653026)
- the compound inhibits the reaction [triptolide results in decreased expression of CLDN11 mRNA] (PMID 30836114)
- the compound inhibits the reaction [triptolide results in decreased expression of CLDN11 protein] (PMID 30836114)
- the compound affects the reaction [NFE2L2 protein affects the reaction [Cadmium results in increased expression of CTSK mRNA]] (PMID 38896780)
- the compound inhibits the reaction [triptolide results in decreased expression of DNM1L protein] (PMID 30836114)
- the compound inhibits the reaction [sodium arsenite results in increased expression of GATA3 mRNA] (PMID 38653026)
- the compound inhibits the reaction [triptolide results in decreased expression of GJA1 mRNA] (PMID 30836114)
- the compound inhibits the reaction [triptolide results in decreased expression of GJA1 protein] (PMID 30836114)
- the compound inhibits the reaction [Diethylnitrosamine results in decreased expression of and affects the localization of GJB1 protein] (PMID 36037915)
- the compound inhibits the reaction [Diethylnitrosamine results in decreased expression of and affects the localization of GJB2 protein] (PMID 36037915)
- the compound affects the reaction [IER3 protein affects the expression of GNAI2 mRNA] (PMID 20713914)
- the compound inhibits the reaction [Diethylnitrosamine results in increased activity of GPT protein] (PMID 36037915)
- the compound inhibits the reaction [sodium arsenite results in increased expression of GPT protein] (PMID 38653026)
- the compound inhibits the reaction [Cadmium Chloride results in increased expression of GSDMD mRNA] (PMID 39587603)
- the compound inhibits the reaction [Cadmium Chloride results in increased expression of GSDMD protein] (PMID 39587603)
- the compound inhibits the reaction [Paraquat results in increased cleavage of GSDMD protein] (PMID 38237652)
- the compound inhibits the reaction [triptolide results in decreased expression of HMOX1 mRNA] (PMID 30836114)
- the compound inhibits the reaction [triptolide results in decreased expression of HMOX1 protein] (PMID 30836114)
- the compound promotes the reaction [sodium arsenite results in increased expression of HMOX1 protein] (PMID 38653026)
- the compound inhibits the reaction [sodium arsenite results in increased expression of IL12A mRNA] (PMID 38653026)
- the compound inhibits the reaction [Cadmium Chloride results in increased cleavage of IL1B protein] (PMID 39587603)
- the compound inhibits the reaction [Cadmium Chloride results in increased expression of IL1B mRNA] (PMID 39587603)
- the compound inhibits the reaction [sodium arsenite results in increased expression of IL2 mRNA] (PMID 38653026)
- the compound inhibits the reaction [sodium arsenite results in increased expression of IL22 mRNA] (PMID 38653026)
- the compound inhibits the reaction [sodium arsenite results in increased expression of IL23A mRNA] (PMID 38653026)
- the compound promotes the reaction [sodium arsenite results in increased lipidation of and results in increased localization of MAP1LC3A protein] (PMID 38653026)
- the compound promotes the reaction [sodium arsenite results in increased lipidation of and results in increased localization of MAP1LC3B protein] (PMID 38653026)
- the compound inhibits the reaction [triptolide results in decreased expression of MFN2 protein] (PMID 30836114)
- the compound inhibits the reaction [Cadmium Chloride results in increased abundance of ND1 gene] (PMID 39587603)
- the compound affects the reaction [[NFE2L2 protein affects the susceptibility to Cadmium] which affects the expression of NFATC1 protein] (PMID 38896780)
- the compound inhibits the reaction [Cadmium results in increased expression of NFATC1 protein] (PMID 38896780)
- the compound affects the reaction [[NFE2L2 protein affects the susceptibility to Cadmium] which affects the expression of NFE2L1 protein] (PMID 38896780)
- the compound inhibits the reaction [Cadmium results in increased expression of NFE2L1 protein] (PMID 38896780)
- the compound affects the reaction [NFE2L2 protein affects the reaction [Cadmium results in increased expression of VMA21 mRNA]] (PMID 38896780)
- the compound inhibits the reaction [triptolide results in decreased expression of and affects the localization of NFE2L2 protein] (PMID 30836114)
- the compound promotes the reaction [sodium arsenite results in increased expression of NFE2L2 protein] (PMID 38653026)
- the compound inhibits the reaction [Cadmium Chloride results in increased expression of NLRP3 protein] (PMID 39587603)
- the compound inhibits the reaction [triptolide results in decreased expression of NQO1 mRNA] (PMID 30836114)
- the compound inhibits the reaction [triptolide results in decreased expression of NQO1 protein] (PMID 30836114)
- the compound inhibits the reaction [triptolide results in decreased expression of OCLN mRNA] (PMID 30836114)
- the compound inhibits the reaction [triptolide results in decreased expression of OCLN protein] (PMID 30836114)
- the compound inhibits the reaction [sodium arsenite results in increased expression of PARK protein] (PMID 38653026)
- the compound inhibits the reaction [triptolide results in increased cleavage of PARP1 protein] (PMID 30836114)
- the compound promotes the reaction [sodium arsenite results in increased expression of PINK1 protein] (PMID 38653026)
- the compound inhibits the reaction [Cadmium Chloride results in increased phosphorylation of RELA protein] (PMID 39587603)
- the compound inhibits the reaction [sodium arsenite results in increased expression of RORC mRNA] (PMID 38653026)
- the compound inhibits the reaction [[cupric chloride results in increased abundance of Copper] inhibits the reaction [[lead acetate results in increased abundance of Lead] which results in increased activity of SOD1 protein]] (PMID 40010429)
- the compound inhibits the reaction [[lead acetate results in increased abundance of Lead] inhibits the reaction [[cupric chloride results in increased abundance of Copper] which results in increased activity of SOD1 protein]] (PMID 40010429)
- the compound inhibits the reaction [[cupric chloride results in increased abundance of Copper] inhibits the reaction [[lead acetate results in increased abundance of Lead] which results in increased activity of SOD2 protein]] (PMID 40010429)
- the compound inhibits the reaction [[lead acetate results in increased abundance of Lead] inhibits the reaction [[cupric chloride results in increased abundance of Copper] which results in increased activity of SOD2 protein]] (PMID 40010429)
- the compound inhibits the reaction [Cadmium Chloride results in increased expression of STING1 protein] (PMID 39587603)
- the compound inhibits the reaction [Cadmium Chloride results in increased phosphorylation of TBK1 protein] (PMID 39587603)
- the compound inhibits the reaction [triptolide results in decreased expression of TJP1 mRNA] (PMID 30836114)
- the compound inhibits the reaction [triptolide results in decreased expression of TJP1 protein] (PMID 30836114)

Effects on cell and tissue processes:
- the compound inhibits the reaction [Diethylnitrosamine results in increased alkaline phosphatase activity], in Serum (PMID 36037915)
- the compound inhibits the reaction [alpha-Tocopherol results in increased apoptotic process], in Breast, Cell Line, Tumor (PMID 15582575)
- the compound inhibits the reaction [[cupric chloride results in increased abundance of Copper] promotes the reaction [[lead acetate results in increased abundance of Lead] which results in increased apoptotic process]], in Neurons, Cell Line, Transformed (PMID 40010429)
- the compound inhibits the reaction [NFE2L1 protein alternative form affects the reaction [arsenite results in increased apoptotic process]], in Bone Marrow, Mesenchymal Stem Cells, Cells, Cultured (PMID 32980394)
- the compound inhibits the reaction [triptolide results in increased apoptotic process], in Testis (PMID 30836114)
- the compound inhibits the reaction [triptolide results in increased cellular response to DNA damage stimulus], in Testis (PMID 30836114)
- the compound inhibits the reaction [[Diethylnitrosamine results in increased DNA catabolic process] which results in increased abundance of 8-Hydroxy-2'-Deoxyguanosine], in Liver (PMID 36037915)
- the compound inhibits the reaction [triptolide results in decreased establishment of Sertoli cell barrier], in Testis (PMID 30836114)
- the compound inhibits the reaction [Diethylnitrosamine results in decreased gap junction channel activity], in Liver, Parenchymal Tissue (PMID 36037915)
- the compound inhibits the reaction [[Diethylnitrosamine results in decreased gap junction channel activity] which results in decreased transport of lucifer yellow], in Liver, Parenchymal Tissue (PMID 36037915)
- the compound inhibits the reaction [triptolide results in decreased glutathione biosynthetic process], in Testis (PMID 30836114)
- the compound inhibits the reaction [Diethylnitrosamine results in increased L-aspartate:2-oxoglutarate aminotransferase activity], in Serum (PMID 36037915)
- the compound inhibits the reaction [triptolide results in increased lipid catabolic process], in Testis (PMID 30836114)
- the compound inhibits the reaction [[cupric chloride results in increased abundance of Copper] promotes the reaction [[[lead acetate results in increased abundance of Lead] which results in increased lipid oxidation] which results in increased abundance of Malondialdehyde]], in Neurons, Cell Line, Transformed (PMID 40010429)
- the compound inhibits the reaction [[lead acetate results in increased abundance of Lead] promotes the reaction [[[cupric chloride results in increased abundance of Copper] which results in increased lipid oxidation] which results in increased abundance of Malondialdehyde]], in Neurons, Cell Line, Transformed (PMID 40010429)
- the compound affects the reaction [NFE2L2 protein affects the reaction [Cadmium results in increased multinuclear osteoclast differentiation]], in RAW 264.7 Cells (PMID 38896780)
- the compound inhibits the reaction [Cadmium results in increased multinuclear osteoclast differentiation], in RAW 264.7 Cells (PMID 38896780)
- the compound inhibits the reaction [Paraquat results in increased positive regulation of cell death], in Kidney (PMID 38237652)
- the compound promotes the reaction [PINK1 protein promotes the reaction [sodium arsenite results in increased positive regulation of mitophagy]], in Liver (PMID 38653026)
- the compound inhibits the reaction [tri-o-cresyl phosphate results in increased positive regulation of necroptotic process], in Brain, Neural Stem Cells, Cell Line, Tumor (PMID 38653376)
- the compound inhibits the reaction [[cupric chloride results in increased abundance of Copper] promotes the reaction [[[lead acetate results in increased abundance of Lead] which results in increased reactive oxygen species metabolic process] which results in increased abundance of Reactive Oxygen Species]], in Neurons, Cell Line, Transformed (PMID 40010429)
- the compound inhibits the reaction [[Diethylnitrosamine affects reactive oxygen species metabolic process] which results in increased abundance of Lipid Peroxides], in Liver, Mitochondria (PMID 36037915)
- the compound inhibits the reaction [[Diethylnitrosamine affects reactive oxygen species metabolic process] which results in increased abundance of Reactive Oxygen Species], in Liver, Mitochondria (PMID 36037915)
- the compound inhibits the reaction [[lead acetate results in increased abundance of Lead] promotes the reaction [[[cupric chloride results in increased abundance of Copper] which results in increased reactive oxygen species metabolic process] which results in increased abundance of Reactive Oxygen Species]], in Neurons, Cell Line, Transformed (PMID 40010429)
- the compound inhibits the reaction [triptolide results in decreased spermatogenesis], in Testis (PMID 30836114)
- the compound inhibits the reaction [[cupric chloride results in increased abundance of Copper] inhibits the reaction [[lead acetate results in increased abundance of Lead] which results in increased superoxide dismutase activity]], in Neurons, Cell Line, Transformed (PMID 40010429)
- the compound inhibits the reaction [[cupric chloride results in increased abundance of Copper] inhibits the reaction [[[lead acetate results in increased abundance of Lead] which results in increased superoxide dismutase activity] which results in increased activity of SOD1 protein]], in Neurons, Cell Line, Transformed (PMID 40010429)
- the compound inhibits the reaction [[cupric chloride results in increased abundance of Copper] inhibits the reaction [[[lead acetate results in increased abundance of Lead] which results in increased superoxide dismutase activity] which results in increased activity of SOD2 protein]], in Neurons, Cell Line, Transformed (PMID 40010429)
- the compound inhibits the reaction [[lead acetate results in increased abundance of Lead] inhibits the reaction [[cupric chloride results in increased abundance of Copper] which results in increased superoxide dismutase activity]], in Neurons, Cell Line, Transformed (PMID 40010429)
- the compound inhibits the reaction [[lead acetate results in increased abundance of Lead] inhibits the reaction [[[cupric chloride results in increased abundance of Copper] which results in increased superoxide dismutase activity] which results in increased activity of SOD1 protein]], in Neurons, Cell Line, Transformed (PMID 40010429)
- the compound inhibits the reaction [[lead acetate results in increased abundance of Lead] inhibits the reaction [[[cupric chloride results in increased abundance of Copper] which results in increased superoxide dismutase activity] which results in increased activity of SOD2 protein]], in Neurons, Cell Line, Transformed (PMID 40010429)

Compound: mitoquinone (MeSH C429014)
